# TNF
Organism: Homo sapiens
Modification: dephosphorylation
Protein name: Tumor necrosis factor

Substrates and sites (the sources may list a subunit or partner of the modifying enzyme):
BCL2: Ser87 [HPRD; PMID 10669763, 15225643]